Pathway: heme O biosynthesis
Organism: Synechococcus sp. (strain CC9902)

Class: Porphyrin-containing compound metabolism

Sub-pathway: heme O from protoheme
Step 1 of 1: Protoheme IX farnesyltransferase, gene ctaB (Syncc9902_1752), UniProt Q3AV04, EC 2.5.1.141
  heme b + (2E,6E)-farnesyl diphosphate + H2O = Fe(II)-heme o + diphosphate [RHEA:28070]
  Location: Cell inner membrane; Multi-pass membrane protein
  Function: Converts heme B (protoheme IX) to heme O by substitution of the vinyl group on carbon 2 of heme B porphyrin ring with a hydroxyethyl farnesyl side group.
  Evidence for the pathway: by sequence model
